Slc22a4, solute carrier family 22 (organic cation/zwitterion transporter), member 4 (Macaca mulatta)
============================================================

Lipid-related gene in the LIPID MAPS Proteome Database (LMP012687). Gene ID 64037. UniProt Q9R141.

Synonyms: Octn1;
Alternate names: solute carrier family 22 member 4; organic cation transporter OCTN1; organic cation/carnitine transporter 1; solute carrier family 22 (organic cation transporter), member 4;
Map Location: chromosome:10
Summary: mediates Na(+)-independent and pH-dependent transport of the prototypical organic cation tetraethylammonium [RGD, Feb 2006]
GO function: ATP binding (IEA); organic cation transmembrane transporter activity (IDA); quaternary ammonium group transmembrane transporter activity (IDA); symporter activity (IEA)
GO process: organic cation transport (IDA); quaternary ammonium group transport (IDA); sodium ion transport (IEA)
GO component: integral component of membrane (IEA)
Domains: General substrate transporter; Major facilitator superfamily domain; Organic cation transport protein; Sugar transporter, conserved site